Heme metabolic pathway
Recent Advances in the Understanding of the Reaction Chemistries of the Heme Catabolizing Enzymes HO and BVR Based on High Resolution Protein Structures. Masakazu Sugishima, et al. Curr Med Chem. 2020 Jun;27(21):3499-3518. PMC7509768, S1
